Pathway: protein glycosylation
Organism: Anopheles gambiae (African malaria mosquito)

Class: Protein modification

Member: O-glucosyltransferase rumi homolog, gene AGAP004267, UniProt A0NDG6, EC 2.4.1.-
  Location: Endoplasmic reticulum lumen. Secreted
  Function: Protein O-glucosyltransferase. Catalyzes the reaction that attaches glucose through an O-glycosidic linkage to a conserved serine residue found in the consensus sequence C-X-S-X-[PA]-C in epidermal growth factor-like repeats. Regulates Notch signaling by glucosylating Notch in the ER, glucosylation is required for the correct folding and cleavage of Notch.
  Evidence for the pathway: by similarity
Member: Alpha-(1,6)-fucosyltransferase, gene FucT6, UniProt Q7PYD8, EC 2.4.1.68
  N(4)-{beta-D-GlcNAc-(1->2)-alpha-D-Man-(1->3)-[beta-D-GlcNAc-(1->2)-alpha-D-Man-(1->6)]-beta-D-Man-(1->4)-beta-D-GlcNAc-(1->4)-beta-D-GlcNAc}-L-asparaginyl-[protein] + GDP-beta-L-fucose = an N(4)-{beta-D-GlcNAc-(1->2)-alpha-D-Man-(1->3)-[beta-D-GlcNAc-(1->2)-alpha-D-Man-(1->6)]-beta-D-Man-(1->4)-beta-D-GlcNAc-(1->4)-[alpha-L-Fuc-(1->6)]-beta-D-GlcNAc}-L-asparaginyl-[protein] + GDP + H(+) [RHEA:12985] PMID:26617287
  Cofactors: Ca(2+), Mg(2+)
  Regulation: Completely inactivated by Cu(2+) and Zn(2+) but only partially by EDTA.
  Location: Golgi apparatus, Golgi stack membrane; Single-pass type II membrane protein
  Function: Catalyzes the addition of fucose in alpha 1-6 linkage to the first GlcNAc residue, next to the peptide chains in N-glycans (PubMed:26617287). The addition is prevented if the GlcNAc residue is already alpha1,3-fucosylated (PubMed:26617287).
  Evidence for the pathway: experimental (PMID:26617287)
Member: Core alpha-(1,3)-fucosyltransferase, gene FucTA, UniProt A0A1S4GHV7, EC 2.4.1.214
  N(4)-{beta-D-GlcNAc-(1->2)-alpha-D-Man-(1->3)-[beta-D-GlcNAc-(1->2)-alpha-D-Man-(1->6)]-beta-D-Man-(1->4)-beta-D-GlcNAc-(1->4)-beta-D-GlcNAc}-L-asparaginyl-[protein] + GDP-beta-L-fucose = N(4)-{beta-D-GlcNAc-(1->2)-alpha-D-Man-(1->3)-[beta-D-GlcNAc-(1->2)-alpha-D-Man-(1->6)]-beta-D-Man-(1->4)-beta-D-GlcNAc-(1->4)-[alpha-L-Fuc(1->3)]-beta-D-GlcNAc}-L-asparaginyl-[protein] + GDP + H(+) [RHEA:24444] PMID:26617287
  Cofactors: Mg(2+), Ca(2+)
  Regulation: Inhibited by Cu(2+) and Zn(2+).
  Location: Golgi apparatus, Golgi stack membrane; Single-pass type II membrane protein
  Evidence for the pathway: experimental (PMID:26617287)
Member: Lewis-type alpha-(1,3)-fucosyltransferase, gene FucTC, UniProt Q7QF91, EC 2.4.1.152
  a beta-D-galactosyl-(1->4)-N-acetyl-beta-D-glucosaminyl derivative + GDP-beta-L-fucose = a beta-D-galactosyl-(1->4)-[alpha-L-fucosyl-(1->3)]-N-acetyl-beta-D-glucosaminyl derivative + GDP + H(+) [RHEA:14257] PMID:26617287
  Cofactors: Mg(2+), Ca(2+)
  Regulation: Completely inactivated by EDTA, Cu(2+), Ni(2+) and Zn(2+).
  Location: Golgi apparatus, Golgi stack membrane; Single-pass type II membrane protein
  Function: Lewis-type alpha1,3-fucosyltransferase that catalyzes the addition of fucose in alpha 1-3 linkage to GlcNAc residues of terminal N-acetyllactosamine (LacNAc) or N,N'-diacetyllactosamine (LacDiNAc) units on glycan antennae (PubMed:26617287). Lacks glycoprotein core alpha1,3-fucosyltransferase activity (By similarity).
  Evidence for the pathway: experimental (PMID:26617287)
